Relations of Homo sapiens MIR1231 in Comparative Toxicogenomics Database, through Pathway Commons

MIR1231 is affected by chromium(6+) [PMID 35101437].